Reaction: a (2E)-6-methylhept-2-enoyl-[acp] (MNXM1133919) + H(+) (MNXM1) + NADPH (MNXM738702) = a 6-methylheptanoyl-[acp] (MNXM1133921) + NADP(+) (MNXM5)
Mass and charge balanced.
Compounds:
- a (2E)-6-methylhept-2-enoyl-[acp] (MNXM1133919; metacycM:6-Methyl-Hept-2-enoyl-ACPs), C22H37N3O9PS*2, charge -1, SMILES [*]N[C@@H](COP(=O)([O-])OCC(C)(C)[C@@H](O)C(=O)NCCC(=O)NCCSC(=O)/C=C/CCC(C)C)C([*])=O
- H(+) (MNXM1; mnx:PROTON), H, charge 1, SMILES [H+]
- NADPH (MNXM738702; chebi:57783), C21H26N7O17P3, charge -4, SMILES NC(=O)C1=CN([C@@H]2O[C@H](COP(=O)([O-])OP(=O)([O-])OC[C@H]3O[C@@H](N4C=NC5=C4N=CN=C5N)[C@H](OP(=O)([O-])[O-])[C@@H]3O)[C@@H](O)[C@H]2O)C=CC1
- a 6-methylheptanoyl-[acp] (MNXM1133921; metacycM:6-Methylheptanoyl-ACPs), C22H39N3O9PS*2, charge -1, SMILES [*]N[C@@H](COP(=O)([O-])OCC(C)(C)[C@@H](O)C(=O)NCCC(=O)NCCSC(=O)CCCCC(C)C)C([*])=O
- NADP(+) (MNXM5; chebi:58349), C21H25N7O17P3, charge -3, SMILES NC(=O)C1=CC=C[N+]([C@@H]2O[C@H](COP(=O)([O-])OP(=O)([O-])OC[C@H]3O[C@@H](N4C=NC5=C4N=CN=C5N)[C@H](OP(=O)([O-])[O-])[C@@H]3O)[C@@H](O)[C@H]2O)=C1

The same reaction in each source database:
- MetaCyc: a 6-methylheptanoyl-[acp] + NADP+ <= a (2E)-6-methylhept-2-enoyl-[acp] + NADPH + H+

Names: enoyl-[acyl-carrier-protein] reductase (NADPH, Si-specific); enoyl-[acyl-carrier-protein] reductase
EC numbers: 1.3.1.10 (enoyl-[acyl-carrier-protein] reductase (NADPH, Si-specific)); 1.3.1.104 (enoyl-[acyl-carrier-protein] reductase)
Source identifiers: MetaCyc RXN-21684
MetaNetX MNXR193330
